MNXR183717: microsomal epoxide hydrolase

Reaction: {[4-({1-[5-(4-methoxyphenyl)-1,3,4-oxadiazole-2-carbonyl]azetidin-3-yl}oxy)phenyl]methyl}(methyl)[(3-methyloxetan-3-yl)methyl]amine + H2O = 2-[({[4-({1-[5-(4-methoxyphenyl)-1,3,4-oxadiazole-2-yl}oxy)phenyl]methyl}(methyl)amino)methyl]-2-methylpropane-1,3-diol
Mass and charge balanced.
Compounds:
- {[4-({1-[5-(4-methoxyphenyl)-1,3,4-oxadiazole-2-carbonyl]azetidin-3-yl}oxy)phenyl]methyl}(methyl)[(3-methyloxetan-3-yl)methyl]amine (MNXM818861; metacycM:CPD-20886), C26H30N4O5, charge 0, SMILES COC1=CC=C(C2=NN=C(C(=O)N3CC(OC4=CC=C(CN(C)CC5(C)COC5)C=C4)C3)O2)C=C1
- H2O (WATER; mnx:WATER), H2O, charge 0, SMILES [H]O[H]
- 2-[({[4-({1-[5-(4-methoxyphenyl)-1,3,4-oxadiazole-2-yl}oxy)phenyl]methyl}(methyl)amino)methyl]-2-methylpropane-1,3-diol (MNXM818862; metacycM:CPD-20887), C26H32N4O6, charge 0, SMILES COC1=CC=C(C2=NN=C(C(=O)N3CC(OC4=CC=C(CN(C)CC(C)(CO)CO)C=C4)C3)O2)C=C1
EC numbers: 3.3.2.9 (microsomal epoxide hydrolase)

The same reaction in each source database:
- MetaCyc RXN-19328: {[4-({1-[5-(4-methoxyphenyl)-1,3,4-oxadiazole-2-carbonyl]azetidin-3-yl}oxy)phenyl]methyl}(methyl)[(3-methyloxetan-3-yl)methyl]amine + H2O => 2-[({[4-({1-[5-(4-methoxyphenyl)-1,3,4-oxadiazole-2-yl}oxy)phenyl]methyl}(methyl)amino)methyl]-2-methylpropane-1,3-diol
- ModelSEED rxn40869: H2O + {[4-({1-[5-(4-methoxyphenyl)-1,3,4-oxadiazole-2-carbonyl]azetidin-3-yl}oxy)phenyl]methyl}(methyl)[(3-methyloxetan-3-yl)methyl]amine = 2-[({[4-({1-[5-(4-methoxyphenyl)-1,3,4-oxadiazole-2-yl}oxy)phenyl]methyl}(methyl)amino)methyl]-2-methylpropane-1,3-diol
